SGF73 (SGD:S000003034)
GO-CAM causal activity model. Organism: Saccharomyces cerevisiae S288C.

Annotated activities:
- SGF73 has enzyme activator activity [direct assay: PMID 18488019]
- SGF73 acts in protein-containing complex assembly (output SAGA complex) [mutant phenotype: PMID 19226466]
- SGF73 acts in positive regulation of RNA polymerase II transcription preinitiation complex assembly [mutant phenotype: PMID 17090597]
- SGF73 acts in regulation of nucleocytoplasmic transport [direct assay: PMID 31165730]
- SGF73 acts in mRNA export from nucleus [mutant phenotype: PMID 18488019]
- SGF73 acts in chromatin organization [mutant phenotype: PMID 15932941]
- SGF73 acts in regulation of protein localization to chromatin [direct assay: PMID 31165730]
- SGF73 acts in protein-containing complex assembly (output SLIK (SAGA-like) complex) [mutant phenotype: PMID 19226466]
- SGF73 has structural molecule activity [mutant phenotype: PMID 15932941]
- SGF73 has zinc ion binding [automatically integrated combinatorial: PMID 30358795]
Other statements:
- SGF73 (contributes to histone acetyltransferase activity) [mutant phenotype: PMID 15932941]
- SGF73 (located in cytosol) [direct assay: PMID 22932476]
- SGF73 (located in nucleus) [direct assay: PMID 22932476]
- SGF73 (part of DUBm complex) [direct assay: PMID 20395473]
- SGF73 (part of SAGA complex) [direct assay: PMID 17090597]
- SGF73 (part of SLIK (SAGA-like) complex) [physical interaction: PMID 15932941]
- SLIK (SAGA-like) complex